Folic Acid (part 36 of 43)
Mus musculus, Comparative Toxicogenomics Database, MeSH D005492

- [1,2-Dimethylhydrazine co-treated with Folic Acid] results in increased expression of SPOUT1 mRNA (PMID 22206623)
- icariin inhibits the reaction [Folic Acid results in increased expression of SPP1 protein] (PMID 38272249)
- [Methionine deficiency co-treated with Choline deficiency co-treated with Folic Acid deficiency] results in increased expression of SPP1 mRNA (PMID 20938992)
- [1,2-Dimethylhydrazine co-treated with Folic Acid] results in decreased expression of SPPL2B mRNA (PMID 22206623)
- [1,2-Dimethylhydrazine co-treated with Folic Acid] results in decreased expression of SPR mRNA (PMID 22206623)
- [Methionine deficiency co-treated with Choline deficiency co-treated with Folic Acid deficiency] results in decreased methylation of SPR gene (PMID 20938992)
- [Methionine deficiency co-treated with Choline deficiency co-treated with Folic Acid deficiency] results in decreased methylation of SPRED1 gene (PMID 20938992)
- [Methionine deficiency co-treated with Choline deficiency co-treated with Folic Acid deficiency] results in decreased methylation of SPRED2 gene (PMID 20938992)
- [1,2-Dimethylhydrazine co-treated with Folic Acid] results in decreased expression of SPRR1A mRNA (PMID 22206623)
- [Methionine deficiency co-treated with Choline deficiency co-treated with Folic Acid deficiency] results in increased expression of SPRR1A mRNA (PMID 20938992)
- [1,2-Dimethylhydrazine co-treated with Folic Acid] results in decreased expression of SPRY1 mRNA (PMID 22206623)
- [1,2-Dimethylhydrazine co-treated with Folic Acid] results in decreased expression of SPRYD3 mRNA (PMID 22206623)
- [1,2-Dimethylhydrazine co-treated with Folic Acid] results in decreased expression of SPRYD7 mRNA (PMID 22206623)
- [Methionine deficiency co-treated with Choline deficiency co-treated with Folic Acid deficiency] results in increased expression of SPSB1 mRNA (PMID 20938992)
- Folic Acid inhibits the reaction [1,2-Dimethylhydrazine results in increased expression of SPSB2 mRNA] (PMID 22206623)
- [Methionine deficiency co-treated with Choline deficiency co-treated with Folic Acid deficiency] results in increased methylation of SPSB4 gene (PMID 20938992)
- [Methionine deficiency co-treated with Choline deficiency co-treated with Folic Acid deficiency] results in increased expression of SPTBN1 mRNA (PMID 20938992)
- [Methionine deficiency co-treated with Choline deficiency co-treated with Folic Acid deficiency] results in increased methylation of SPTBN2 gene (PMID 20938992)
- [1,2-Dimethylhydrazine co-treated with Folic Acid] results in decreased expression of SPTBN4 mRNA (PMID 22206623)
- [1,2-Dimethylhydrazine co-treated with Folic Acid] results in decreased expression of SPTLC1 mRNA (PMID 22206623)
- [Methionine deficiency co-treated with Choline deficiency co-treated with Folic Acid deficiency] results in increased expression of SPTLC2 mRNA (PMID 20938992)
- [1,2-Dimethylhydrazine co-treated with Folic Acid] results in decreased expression of SPTSSA mRNA (PMID 22206623)
- [1,2-Dimethylhydrazine co-treated with Folic Acid] results in decreased expression of SQLE mRNA (PMID 22206623)
- [1,2-Dimethylhydrazine co-treated with Folic Acid] results in decreased expression of SQSTM1 mRNA (PMID 22206623)
- [1,2-Dimethylhydrazine co-treated with Folic Acid] results in decreased expression of SRA1 mRNA (PMID 22206623)
- [Methionine deficiency co-treated with Choline deficiency co-treated with Folic Acid deficiency] results in increased expression of SRC mRNA (PMID 20938992)
- [Methionine deficiency co-treated with Choline deficiency co-treated with Folic Acid deficiency] results in increased methylation of SRCIN1 gene (PMID 20938992)
- [1,2-Dimethylhydrazine co-treated with Folic Acid] results in decreased expression of SRD5A1 mRNA (PMID 22206623)
- [Choline deficiency co-treated with Folic Acid deficiency co-treated with Methionine deficiency] results in decreased expression of SRD5A1 mRNA (PMID 29127188)
- [Methionine deficiency co-treated with Choline deficiency co-treated with Folic Acid deficiency] results in decreased methylation of SRD5A1 gene (PMID 20938992)
- [Methionine deficiency co-treated with Choline deficiency co-treated with Folic Acid deficiency] results in decreased methylation of SRD5A3 gene (PMID 20938992)
- [1,2-Dimethylhydrazine co-treated with Folic Acid] results in increased expression of SREK1 mRNA (PMID 22206623)
- [1,2-Dimethylhydrazine co-treated with Folic Acid] results in decreased expression of SREK1IP1 mRNA (PMID 22206623)
- [1,2-Dimethylhydrazine co-treated with Folic Acid] results in decreased expression of SRF mRNA (PMID 22206623)
- [1,2-Dimethylhydrazine co-treated with Folic Acid] results in decreased expression of SRI mRNA (PMID 22206623)
- Folic Acid inhibits the reaction [1,2-Dimethylhydrazine results in increased expression of SRM mRNA] (PMID 22206623)
- [Methionine deficiency co-treated with Choline deficiency co-treated with Folic Acid deficiency] results in decreased methylation of SRM gene (PMID 20938992)
- [1,2-Dimethylhydrazine co-treated with Folic Acid] results in decreased expression of SRP14 mRNA (PMID 22206623)
- [1,2-Dimethylhydrazine co-treated with Folic Acid] results in decreased expression of SRP19 mRNA (PMID 22206623)
- [1,2-Dimethylhydrazine co-treated with Folic Acid] results in decreased expression of SRP54A mRNA (PMID 22206623)
- [1,2-Dimethylhydrazine co-treated with Folic Acid] results in decreased expression of SRP72 mRNA (PMID 22206623)
- [1,2-Dimethylhydrazine co-treated with Folic Acid] results in decreased expression of SRP9 mRNA (PMID 22206623)
- Folic Acid inhibits the reaction [1,2-Dimethylhydrazine results in increased expression of SRPK1 mRNA] (PMID 22206623)
- [Methionine deficiency co-treated with Choline deficiency co-treated with Folic Acid deficiency] results in increased methylation of SRPK1 gene (PMID 20938992)
- [Methionine deficiency co-treated with Choline deficiency co-treated with Folic Acid deficiency] results in increased expression of SRPX mRNA (PMID 20938992)
- [Methionine deficiency co-treated with Choline deficiency co-treated with Folic Acid deficiency] results in decreased expression of SRR mRNA (PMID 20938992)
- [1,2-Dimethylhydrazine co-treated with Folic Acid] results in decreased expression of SRRM1 mRNA (PMID 22206623)
- [1,2-Dimethylhydrazine co-treated with Folic Acid] results in decreased expression of SRRM2 mRNA (PMID 22206623)
- [Methionine deficiency co-treated with Choline deficiency co-treated with Folic Acid deficiency] results in decreased methylation of SRRM2 gene (PMID 20938992)
- Folic Acid inhibits the reaction [1,2-Dimethylhydrazine results in increased expression of SRSF1 mRNA] (PMID 22206623)
- [Methionine deficiency co-treated with Choline deficiency co-treated with Folic Acid deficiency] results in increased methylation of SRSF1 gene (PMID 20938992)
- [1,2-Dimethylhydrazine co-treated with Folic Acid] results in decreased expression of SRSF10 mRNA (PMID 22206623)
- [1,2-Dimethylhydrazine co-treated with Folic Acid] results in increased expression of SRSF11 mRNA (PMID 22206623)
- [Methionine deficiency co-treated with Choline deficiency co-treated with Folic Acid deficiency] results in increased methylation of SRSF11 gene (PMID 20938992)
- [1,2-Dimethylhydrazine co-treated with Folic Acid] results in decreased expression of SRSF2 mRNA (PMID 22206623)
- [1,2-Dimethylhydrazine co-treated with Folic Acid] results in increased expression of SRSF3 mRNA (PMID 22206623)
- [1,2-Dimethylhydrazine co-treated with Folic Acid] results in increased expression of SRSF5 mRNA (PMID 22206623)
- [1,2-Dimethylhydrazine co-treated with Folic Acid] results in decreased expression of SRSF7 mRNA (PMID 22206623)
- [1,2-Dimethylhydrazine co-treated with Folic Acid] results in decreased expression of SRSF9 mRNA (PMID 22206623)
- Folic Acid inhibits the reaction [1,2-Dimethylhydrazine results in decreased expression of SRXN1 mRNA] (PMID 22206623)
- [Methionine deficiency co-treated with Choline deficiency co-treated with Folic Acid deficiency] results in increased expression of SRXN1 mRNA (PMID 20938992)
- [1,2-Dimethylhydrazine co-treated with Folic Acid] results in decreased expression of SS18 mRNA (PMID 22206623)
- [Methionine deficiency co-treated with Choline deficiency co-treated with Folic Acid deficiency] results in decreased methylation of SS18L1 gene (PMID 20938992)
- [1,2-Dimethylhydrazine co-treated with Folic Acid] results in decreased expression of SS18L2 mRNA (PMID 22206623)
- [1,2-Dimethylhydrazine co-treated with Folic Acid] results in decreased expression of SSBP1 mRNA (PMID 22206623)
- Folic Acid inhibits the reaction [1,2-Dimethylhydrazine results in decreased expression of SSBP2 mRNA] (PMID 22206623)
- [Methionine deficiency co-treated with Choline deficiency co-treated with Folic Acid deficiency] results in decreased expression of SSBP3 mRNA (PMID 20938992)
- [1,2-Dimethylhydrazine co-treated with Folic Acid] results in decreased expression of SSBP4 mRNA (PMID 22206623)
- [Methionine deficiency co-treated with Choline deficiency co-treated with Folic Acid deficiency] results in decreased methylation of and results in increased expression of SSBP4 (PMID 20938992)
- [Methionine deficiency co-treated with Choline deficiency co-treated with Folic Acid deficiency] results in decreased methylation of SSBP4 gene (PMID 20938992)
- [Methionine deficiency co-treated with Choline deficiency co-treated with Folic Acid deficiency] results in increased expression of SSBP4 mRNA (PMID 20938992)
- [Methionine deficiency co-treated with Choline deficiency co-treated with Folic Acid deficiency] results in decreased methylation of SSH2 gene (PMID 20938992)
- [1,2-Dimethylhydrazine co-treated with Folic Acid] results in decreased expression of SSNA1 mRNA (PMID 22206623)
- [1,2-Dimethylhydrazine co-treated with Folic Acid] results in increased expression of SSPN mRNA (PMID 22206623)
- [Methionine deficiency co-treated with Choline deficiency co-treated with Folic Acid deficiency] results in decreased expression of SSPO mRNA (PMID 20938992)
- [1,2-Dimethylhydrazine co-treated with Folic Acid] results in decreased expression of SSR1 mRNA (PMID 22206623)
- Folic Acid inhibits the reaction [1,2-Dimethylhydrazine results in increased expression of SSR2 mRNA] (PMID 22206623)
- [Methionine deficiency co-treated with Choline deficiency co-treated with Folic Acid deficiency] results in decreased methylation of SSR2 gene (PMID 20938992)
- [1,2-Dimethylhydrazine co-treated with Folic Acid] results in decreased expression of SSR3 mRNA (PMID 22206623)
- [1,2-Dimethylhydrazine co-treated with Folic Acid] results in decreased expression of SSR4 mRNA (PMID 22206623)
- [Methionine deficiency co-treated with Choline deficiency co-treated with Folic Acid deficiency] results in decreased methylation of SSRP1 gene (PMID 20938992)
- [1,2-Dimethylhydrazine co-treated with Folic Acid] results in decreased expression of SSU72 mRNA (PMID 22206623)
- [1,2-Dimethylhydrazine co-treated with Folic Acid] results in decreased expression of SSX2IP mRNA (PMID 22206623)
- [Methionine deficiency co-treated with Choline deficiency co-treated with Folic Acid deficiency] results in increased expression of ST14 mRNA (PMID 20938992)
- [Methionine deficiency co-treated with Choline deficiency co-treated with Folic Acid deficiency] results in increased expression of ST3GAL2 mRNA (PMID 20938992)
- [1,2-Dimethylhydrazine co-treated with Folic Acid] results in decreased expression of ST3GAL6 mRNA (PMID 22206623)
- [Methionine deficiency co-treated with Choline deficiency co-treated with Folic Acid deficiency] results in decreased methylation of ST6GAL1 gene (PMID 20938992)
- [Methionine deficiency co-treated with Choline deficiency co-treated with Folic Acid deficiency] results in increased expression of ST6GALNAC2 mRNA (PMID 20938992)
- [Methionine deficiency co-treated with Choline deficiency co-treated with Folic Acid deficiency] results in increased expression of ST6GALNAC4 mRNA (PMID 20938992)
- [1,2-Dimethylhydrazine co-treated with Folic Acid] results in decreased expression of ST7L mRNA (PMID 22206623)
- [Methionine deficiency co-treated with Choline deficiency co-treated with Folic Acid deficiency] results in decreased methylation of ST8SIA2 gene (PMID 20938992)
- [1,2-Dimethylhydrazine co-treated with Folic Acid] results in increased expression of ST8SIA4 mRNA (PMID 22206623)
- [Methionine deficiency co-treated with Choline deficiency co-treated with Folic Acid deficiency] results in increased expression of ST8SIA4 mRNA (PMID 20938992)
- [Methionine deficiency co-treated with Choline deficiency co-treated with Folic Acid deficiency] results in decreased methylation of ST8SIA6 gene (PMID 20938992)
- [1,2-Dimethylhydrazine co-treated with Folic Acid] results in increased expression of STAB1 mRNA (PMID 22206623)
- [Methionine deficiency co-treated with Choline deficiency co-treated with Folic Acid deficiency] results in decreased methylation of and results in increased expression of STAC2 (PMID 20938992)
- [Methionine deficiency co-treated with Choline deficiency co-treated with Folic Acid deficiency] results in increased expression of STAC2 mRNA (PMID 20938992)
- [Methionine deficiency co-treated with Choline deficiency co-treated with Folic Acid deficiency] results in increased methylation of STAC2 gene (PMID 20938992)
- Folic Acid inhibits the reaction [1,2-Dimethylhydrazine results in decreased expression of STAG2 mRNA] (PMID 22206623)
- [Methionine deficiency co-treated with Choline deficiency co-treated with Folic Acid deficiency] results in increased expression of STAMBPL1 mRNA (PMID 20938992)
- [1,2-Dimethylhydrazine co-treated with Folic Acid] results in decreased expression of STAP2 mRNA (PMID 22206623)
- Folic Acid inhibits the reaction [1,2-Dimethylhydrazine results in increased expression of STARD10 mRNA] (PMID 22206623)
- [Methionine deficiency co-treated with Choline deficiency co-treated with Folic Acid deficiency] results in decreased expression of STARD13 mRNA (PMID 20938992)
- [1,2-Dimethylhydrazine co-treated with Folic Acid] results in decreased expression of STARD3 mRNA (PMID 22206623)
- [1,2-Dimethylhydrazine co-treated with Folic Acid] results in decreased expression of STARD3NL mRNA (PMID 22206623)
- [1,2-Dimethylhydrazine co-treated with Folic Acid] results in decreased expression of STARD4 mRNA (PMID 22206623)
- [Methionine deficiency co-treated with Choline deficiency co-treated with Folic Acid deficiency] results in decreased expression of STARD4 mRNA (PMID 20938992)
- [Methionine deficiency co-treated with Choline deficiency co-treated with Folic Acid deficiency] results in increased expression of STARD6 mRNA (PMID 20938992)
- [1,2-Dimethylhydrazine co-treated with Folic Acid] results in decreased expression of STARD7 mRNA (PMID 22206623)
- [Methionine deficiency co-treated with Choline deficiency co-treated with Folic Acid deficiency] results in decreased methylation of STAT1 gene (PMID 20938992)
- [1,2-Dimethylhydrazine co-treated with Folic Acid] results in increased expression of STAT2 mRNA (PMID 22206623)
- Folic Acid inhibits the reaction [1,2-Dimethylhydrazine results in increased expression of STAT3 mRNA] (PMID 22206623)
- Folic Acid inhibits the reaction [sodium arsenite results in increased phosphorylation of and affects the localization of STAT3 protein] (PMID 39720976)
- [Methionine deficiency co-treated with Choline deficiency co-treated with Folic Acid deficiency] results in increased expression of STAT4 mRNA (PMID 20938992)
- [1,2-Dimethylhydrazine co-treated with Folic Acid] results in increased expression of STAT5B mRNA (PMID 22206623)
- [1,2-Dimethylhydrazine co-treated with Folic Acid] results in decreased expression of STAU1 mRNA (PMID 22206623)
- [1,2-Dimethylhydrazine co-treated with Folic Acid] results in decreased expression of STAU2 mRNA (PMID 22206623)
- [Methionine deficiency co-treated with Choline deficiency co-treated with Folic Acid deficiency] results in decreased expression of STAU2 mRNA (PMID 20938992)
- [Methionine deficiency co-treated with Choline deficiency co-treated with Folic Acid deficiency] results in decreased methylation of and results in increased expression of STC2 (PMID 20938992)
- [Methionine deficiency co-treated with Choline deficiency co-treated with Folic Acid deficiency] results in decreased methylation of STC2 gene (PMID 20938992)
- [Methionine deficiency co-treated with Choline deficiency co-treated with Folic Acid deficiency] results in increased expression of STC2 mRNA (PMID 20938992)
- [Methionine deficiency co-treated with Choline deficiency co-treated with Folic Acid deficiency] results in increased expression of STEAP1 mRNA (PMID 20938992)
- [Doxorubicin co-treated with Folic Acid] results in decreased expression of STFA1 mRNA (PMID 28608983)
- [Methionine deficiency co-treated with Choline deficiency co-treated with Folic Acid deficiency] results in increased expression of STFA2L1 mRNA (PMID 20938992)
- [1,2-Dimethylhydrazine co-treated with Folic Acid] results in decreased expression of STIM1 mRNA (PMID 22206623)
- Folic Acid inhibits the reaction [1,2-Dimethylhydrazine results in increased expression of STIP1 mRNA] (PMID 22206623)
- [1,2-Dimethylhydrazine co-treated with Folic Acid] results in increased expression of STK10 mRNA (PMID 22206623)
- [Methionine deficiency co-treated with Choline deficiency co-treated with Folic Acid deficiency] results in decreased methylation of STK10 gene (PMID 20938992)
- Folic Acid inhibits the reaction [Dietary Fats results in decreased phosphorylation of STK11 protein] (PMID 26400185)
- [Methionine deficiency co-treated with Choline deficiency co-treated with Folic Acid deficiency] results in decreased methylation of STK11 gene (PMID 20938992)
- [1,2-Dimethylhydrazine co-treated with Folic Acid] results in decreased expression of STK11IP mRNA (PMID 22206623)
- [Methionine deficiency co-treated with Choline deficiency co-treated with Folic Acid deficiency] results in decreased methylation of and results in increased expression of STK11IP (PMID 20938992)
- [Methionine deficiency co-treated with Choline deficiency co-treated with Folic Acid deficiency] results in decreased methylation of STK11IP gene (PMID 20938992)
- [1,2-Dimethylhydrazine co-treated with Folic Acid] results in decreased expression of STK16 mRNA (PMID 22206623)
- [Methionine deficiency co-treated with Choline deficiency co-treated with Folic Acid deficiency] results in decreased expression of STK16 mRNA (PMID 20938992)
- [1,2-Dimethylhydrazine co-treated with Folic Acid] results in decreased expression of STK24 mRNA (PMID 22206623)
- [1,2-Dimethylhydrazine co-treated with Folic Acid] results in decreased expression of STK25 mRNA (PMID 22206623)
- [Methionine deficiency co-treated with Choline deficiency co-treated with Folic Acid deficiency] results in increased methylation of STK25 gene (PMID 20938992)
- Folic Acid inhibits the reaction [1,2-Dimethylhydrazine results in decreased expression of STK3 mRNA] (PMID 22206623)
- [1,2-Dimethylhydrazine co-treated with Folic Acid] results in decreased expression of STK38 mRNA (PMID 22206623)
- [1,2-Dimethylhydrazine co-treated with Folic Acid] results in decreased expression of STK38L mRNA (PMID 22206623)
- [Methionine deficiency co-treated with Choline deficiency co-treated with Folic Acid deficiency] results in decreased methylation of STK38L gene (PMID 20938992)
- [1,2-Dimethylhydrazine co-treated with Folic Acid] results in decreased expression of STK39 mRNA (PMID 22206623)
- [Methionine deficiency co-treated with Choline deficiency co-treated with Folic Acid deficiency] results in decreased methylation of STK39 gene (PMID 20938992)
- Folic Acid inhibits the reaction [1,2-Dimethylhydrazine results in increased expression of STMN1 mRNA] (PMID 22206623)
- [1,2-Dimethylhydrazine co-treated with Folic Acid] results in increased expression of STMN3 mRNA (PMID 22206623)
- [1,2-Dimethylhydrazine co-treated with Folic Acid] results in increased expression of STMN4 mRNA (PMID 22206623)
- [1,2-Dimethylhydrazine co-treated with Folic Acid] results in decreased expression of STOM mRNA (PMID 22206623)
- [Methionine deficiency co-treated with Choline deficiency co-treated with Folic Acid deficiency] results in decreased expression of STON2 mRNA (PMID 20938992)
- [1,2-Dimethylhydrazine co-treated with Folic Acid] results in increased expression of STOX2 mRNA (PMID 22206623)
- [Methionine deficiency co-treated with Choline deficiency co-treated with Folic Acid deficiency] results in decreased expression of STOX2 mRNA (PMID 20938992)
- [Methionine deficiency co-treated with Choline deficiency co-treated with Folic Acid deficiency] results in decreased methylation of STOX2 gene (PMID 20938992)
- [Methionine deficiency co-treated with Choline deficiency co-treated with Folic Acid deficiency] results in decreased expression of STRA6 mRNA (PMID 20938992)
- [1,2-Dimethylhydrazine co-treated with Folic Acid] results in increased expression of STRADA mRNA (PMID 22206623)
- [1,2-Dimethylhydrazine co-treated with Folic Acid] results in decreased expression of STRADB mRNA (PMID 22206623)
- [Methionine deficiency co-treated with Choline deficiency co-treated with Folic Acid deficiency] results in decreased expression of STRADB mRNA (PMID 20938992)
- [Methionine deficiency co-treated with Choline deficiency co-treated with Folic Acid deficiency] results in decreased methylation of STRADB gene (PMID 20938992)
- [1,2-Dimethylhydrazine co-treated with Folic Acid] results in decreased expression of STRIP1 mRNA (PMID 22206623)
- [1,2-Dimethylhydrazine co-treated with Folic Acid] results in decreased expression of STRN3 mRNA (PMID 22206623)
- Folic Acid inhibits the reaction [1,2-Dimethylhydrazine results in increased expression of STS mRNA] (PMID 22206623)
- [1,2-Dimethylhydrazine co-treated with Folic Acid] results in decreased expression of STT3B mRNA (PMID 22206623)
- [Methionine deficiency co-treated with Choline deficiency co-treated with Folic Acid deficiency] results in increased methylation of STT3B gene (PMID 20938992)
- [1,2-Dimethylhydrazine co-treated with Folic Acid] results in decreased expression of STUB1 mRNA (PMID 22206623)
- [1,2-Dimethylhydrazine co-treated with Folic Acid] results in decreased expression of STX12 mRNA (PMID 22206623)
- [1,2-Dimethylhydrazine co-treated with Folic Acid] results in decreased expression of STX18 mRNA (PMID 22206623)
- [1,2-Dimethylhydrazine co-treated with Folic Acid] results in decreased expression of STX3 mRNA (PMID 22206623)
- [Methionine deficiency co-treated with Choline deficiency co-treated with Folic Acid deficiency] results in increased expression of STX3 mRNA (PMID 20938992)
- [Methionine deficiency co-treated with Choline deficiency co-treated with Folic Acid deficiency] results in decreased methylation of STX4A gene (PMID 20938992)
- [1,2-Dimethylhydrazine co-treated with Folic Acid] results in increased expression of STX5A mRNA (PMID 22206623)
- [1,2-Dimethylhydrazine co-treated with Folic Acid] results in decreased expression of STX6 mRNA (PMID 22206623)
- [1,2-Dimethylhydrazine co-treated with Folic Acid] results in decreased expression of STX7 mRNA (PMID 22206623)
- [1,2-Dimethylhydrazine co-treated with Folic Acid] results in decreased expression of STXBP3 mRNA (PMID 22206623)
- [Methionine deficiency co-treated with Choline deficiency co-treated with Folic Acid deficiency] results in decreased methylation of STXBP5 gene (PMID 20938992)
- [1,2-Dimethylhydrazine co-treated with Folic Acid] results in decreased expression of STYX mRNA (PMID 22206623)
- [Methionine deficiency co-treated with Choline deficiency co-treated with Folic Acid deficiency] results in decreased methylation of STYXL1 gene (PMID 20938992)
- [1,2-Dimethylhydrazine co-treated with Folic Acid] results in decreased expression of SUCLG1 mRNA (PMID 22206623)
- [1,2-Dimethylhydrazine co-treated with Folic Acid] results in decreased expression of SUCLG2 mRNA (PMID 22206623)
- [Methionine deficiency co-treated with Choline deficiency co-treated with Folic Acid deficiency] results in decreased expression of SUCLG2 mRNA (PMID 20938992)
- [1,2-Dimethylhydrazine co-treated with Folic Acid] results in decreased expression of SUDS3 mRNA (PMID 22206623)
- [1,2-Dimethylhydrazine co-treated with Folic Acid] results in decreased expression of SULF1 mRNA (PMID 22206623)
- Folic Acid inhibits the reaction [1,2-Dimethylhydrazine results in increased expression of SULF2 mRNA] (PMID 22206623)
- [1,2-Dimethylhydrazine co-treated with Folic Acid] results in decreased expression of SULT1A1 mRNA (PMID 22206623)
- [1,2-Dimethylhydrazine co-treated with Folic Acid] results in decreased expression of SULT1C2 mRNA (PMID 22206623)
- [1,2-Dimethylhydrazine co-treated with Folic Acid] results in decreased expression of SULT1D1 mRNA (PMID 22206623)
- [Methionine co-treated with Choline co-treated with Folic Acid co-treated with Betaine co-treated with Vitamin B 12 co-treated with Zinc co-treated with Phenobarbital] results in increased expression of SULT1E1 mRNA (PMID 33549593)
- [Methionine deficiency co-treated with Choline deficiency co-treated with Folic Acid deficiency] results in increased expression of SULT2A2 mRNA (PMID 20938992)
- [Methionine deficiency co-treated with Choline deficiency co-treated with Folic Acid deficiency] results in increased expression of SULT2B1 mRNA (PMID 20938992)
- [1,2-Dimethylhydrazine co-treated with Folic Acid] results in increased expression of SULT4A1 mRNA (PMID 22206623)
- [Methionine deficiency co-treated with Choline deficiency co-treated with Folic Acid deficiency] results in increased methylation of SULT4A1 gene (PMID 20938992)
- [1,2-Dimethylhydrazine co-treated with Folic Acid] results in decreased expression of SUMF1 mRNA (PMID 22206623)
- [Methionine deficiency co-treated with Choline deficiency co-treated with Folic Acid deficiency] results in increased methylation of SUMF1 gene (PMID 20938992)
- Folic Acid inhibits the reaction [1,2-Dimethylhydrazine results in increased expression of SUMF2 mRNA] (PMID 22206623)
- [1,2-Dimethylhydrazine co-treated with Folic Acid] results in decreased expression of SUMO1 mRNA (PMID 22206623)
- [1,2-Dimethylhydrazine co-treated with Folic Acid] results in decreased expression of SUMO2 mRNA (PMID 22206623)
- Folic Acid inhibits the reaction [1,2-Dimethylhydrazine results in increased expression of SUMO3 mRNA] (PMID 22206623)
- Folic Acid inhibits the reaction [1,2-Dimethylhydrazine results in decreased expression of SUN2 mRNA] (PMID 22206623)
- [1,2-Dimethylhydrazine co-treated with Folic Acid] results in decreased expression of SUOX mRNA (PMID 22206623)
- [1,2-Dimethylhydrazine co-treated with Folic Acid] results in decreased expression of SUPT16 mRNA (PMID 22206623)
- [Methionine deficiency co-treated with Choline deficiency co-treated with Folic Acid deficiency] results in increased methylation of SUPT3H gene (PMID 20938992)
- [1,2-Dimethylhydrazine co-treated with Folic Acid] results in decreased expression of SUPT4B mRNA (PMID 22206623)
- [1,2-Dimethylhydrazine co-treated with Folic Acid] results in decreased expression of SURF1 mRNA (PMID 22206623)
- [Methionine deficiency co-treated with Choline deficiency co-treated with Folic Acid deficiency] results in decreased methylation of SURF1 gene (PMID 20938992)
- [1,2-Dimethylhydrazine co-treated with Folic Acid] results in decreased expression of SURF2 mRNA (PMID 22206623)
- [Methionine deficiency co-treated with Choline deficiency co-treated with Folic Acid deficiency] results in increased methylation of SURF2 gene (PMID 20938992)
- [1,2-Dimethylhydrazine co-treated with Folic Acid] results in decreased expression of SURF6 mRNA (PMID 22206623)
- [Methionine deficiency co-treated with Choline deficiency co-treated with Folic Acid deficiency] results in increased expression of SUSD2 mRNA (PMID 20938992)
- [Methionine deficiency co-treated with Choline deficiency co-treated with Folic Acid deficiency] results in increased expression of SUSD3 mRNA (PMID 20938992)
- [Methionine deficiency co-treated with Choline deficiency co-treated with Folic Acid deficiency] results in increased expression of SUV39H2 mRNA (PMID 20938992)
- [Methionine deficiency co-treated with Choline deficiency co-treated with Folic Acid deficiency] results in increased expression of SVEP1 mRNA (PMID 20938992)
- Folic Acid inhibits the reaction [1,2-Dimethylhydrazine results in increased expression of SVIL mRNA] (PMID 22206623)
- [Methionine deficiency co-treated with Choline deficiency co-treated with Folic Acid deficiency] results in increased methylation of and results in decreased expression of SVIL (PMID 20938992)
- [Methionine deficiency co-treated with Choline deficiency co-treated with Folic Acid deficiency] results in increased methylation of SVIL gene (PMID 20938992)
- [1,2-Dimethylhydrazine co-treated with Folic Acid] results in decreased expression of SYAP1 mRNA (PMID 22206623)
- [Methionine deficiency co-treated with Choline deficiency co-treated with Folic Acid deficiency] results in decreased methylation of SYF2 gene (PMID 20938992)
- Folic Acid inhibits the reaction [1,2-Dimethylhydrazine results in increased expression of SYMPK mRNA] (PMID 22206623)
- Folic Acid inhibits the reaction [1,2-Dimethylhydrazine results in decreased expression of SYN2 mRNA] (PMID 22206623)
- [Methionine deficiency co-treated with Choline deficiency co-treated with Folic Acid deficiency] results in increased methylation of SYN2 gene (PMID 20938992)
- [Methionine deficiency co-treated with Choline deficiency co-treated with Folic Acid deficiency] results in increased expression of SYN3 mRNA (PMID 20938992)
